rnf25 (ZFIN:ZDB-GENE-040426-1581)
Organism: Danio rerio
Type: Gene Ontology causal activity model

Annotated activities:
- rnf25 acts causally upstream of or within positive regulation of canonical Wnt signaling pathway [mutant phenotype: PMID 27007149]